Mono [ADP-ribose] polymerase PARP16 (gene PARP16, UniProt Q8N5Y8, HMDBP08872, locus 15q22.31); also called PARP-16, ADP-ribosyltransferase diphtheria toxin-like 15, Poly [ADP-ribose] polymerase 16, ARTD15

Organism: Homo sapiens
EC: 2.4.2.-
Location: Membrane; Single-pass membrane protein (Potential)
General function: Involved in NAD+ ADP-ribosyltransferase activity
Specific function: Mono-ADP-ribosyltransferase targeting the karyopherin KPNB1. Plays a role in unfolded protein response (UPR), by ADP-ribosylating and activating EIF2AK3 and ERN1, two important UPR effectors.
Domains: PARP (PF00644)

Reactions:
NAD+protein-L-arginine = Niacinamide + N(omega)-(ADP-D-ribosyl)-protein-L-arginine (experimental data)

Associated metabolites:
NAD; Niacinamide

Gene Ontology:
Biological process: response to unfolded protein
Cellular component: nuclear membrane; endoplasmic reticulum membrane; integral to membrane
Function: catalytic activity; nad+ adp-ribosyltransferase activity; transferase activity, transferring pentosyl groups; transferase activity, transferring glycosyl groups; transferase activity
Molecular function: NAD(P)+-protein-arginine ADP-ribosyltransferase activity; NAD+ ADP-ribosyltransferase activity

References:
PMID 14702039, PMID 15489334